Future directions for engineered receptors in human cells and tissues
Design and development of engineered receptors for cell and tissue engineering. Shwan B. Javdan, et al. Curr Opin Syst Biol. ;28:100363. PMC8437148, F3

(a) Current engineered receptor designs are largely restricted to a specific set of cell and tissue types. For example, RASSLs are most often used in neural cells, CARs in T cells, and SynNotch receptors in both T cells and a variety of epithelial cells. (b) Existing engineered receptors could be employed in new cell and tissue types. For example, RASSLs could be used to activate G protein-coupled receptor pathways in cells of the hematopoietic lineage, such as blood cells. Neural cells could be engineered to sense extracellular ligands recognized by existing MESAs but not existing RASSLs, then provide a specified transcriptional output. (c) Various engineered receptors can be combined to provide novel functions, a concept that has already been used to combine CARs with SynNotch receptors []. For example, a T cell could be engineered with a SynNotch receptor that binds a highly expressed cell surface marker on cancer cells, triggering proteolytic cleavage of a transcription factor (TF). This TF could then localize to the nucleus and activate transcription of the arrestin-TEV protease involved in the Tango assay. Then, only in the simultaneous presence of an extracellular ligand as well as expression of the arrestin-TEV protease, a second TF could be released. This would effectively create and AND-gate requiring both the proximal recognition of a cancer cell marker as well as the presence of an extracellular ligand. (d) Novel fusion receptors could be developed to perform unique functions. For example, one could imagine a chimeric RASSL-GPCR, where the extracellular domain of the RASSL allows it to be activated by its pharmacologically inert agonist while the intracellular domain of the GPCR allows activation of a GPCR pathway not typically coupled to the RASSL. This could be used to potentially control stem cell differentiation, or even allow one neurotransmitter to activate a neuronal pathway that it does not natively activate. Another possible chimeric receptor could involve the fusion of a MESA extracellular recognition domain to the intracellular signaling or costimulatory domains of CARs in T cells. Thus, rather than recognizing a tumor cell surface antigen, the receptor could instead recognize an extracellular ligand that in turn leads to T cell activation.
